Pathway figure: Network overview of the biomarkers in lung cancer and ALL
Paper: Integrated analysis of numerous heterogeneous gene expression profiles for detecting robust disease-specific biomarkers and proposing drug targets. David Amar, et al. Nucleic Acids Res. 2015 Sep 18;43(16):7779-7789. PMC4652780, Figure 6
Possible Homo sapiens genes, matched automatically to the figure's text: POLE, MMP13, MAPK13, ACACA, EHMT1, ATIC, ILF3, RAPGEF1, OAT, CALR, BCL2, REM2, PAXIP1, UTP20, CANX, DDR1, LCT, PPAT, PLAU, PSMB2, IGFBP3, CD36, CAT, GATM, CPSF6, CD79B, PEX2, VCAN, PIM2

Caption: A network overview of the biomarkers in lung cancer and ALL. Each network shows genes that (i) were found differential specifically in the disease or in a more general disease that contains it according to the DO database, and (ii) have a drug targeting them, or were found to be associated with the disease according to the COSMIC database. Black edges are PPIs, and gray edges are GIs. Each node shows four features of a gene: (i) differential pattern compared to negatives, (ii) differential pattern compared to BGCs, (iii) whether a targeting drug exists and (iv) if the gene was associated to lung cancer according to COSMIC. Nodes without a purple background are genes that are not associated with any pathway in KEGG, Reactome, NCI, or Biocarta. (A) Lung cancer. The initial network (top left) contained 89 genes. The two largest connected components in the PPI network are shown. The GeneMANIA analysis added COL5A2 and TMP1 to the network. (B) ALL. The original network contained 136 genes and 424 edges. The figure focuses on the largest PPI connected component.
